L-methionine biosynthesis via de novo pathway in Bordetella avium (strain 197N)

Class: Amino-acid biosynthesis

Sub-pathway: L-methionine from L-homocysteine (MetE route)
Step 1 of 1: 5-methyltetrahydropteroyltriglutamate--homocysteine methyltransferase, gene metE (BAV2306), UniProt Q2KYF3, EC 2.1.1.14
  5-methyltetrahydropteroyltri-L-glutamate + L-homocysteine = tetrahydropteroyltri-L-glutamate + L-methionine [RHEA:21196]
  Cofactors: Zn(2+)
  Function: Catalyzes the transfer of a methyl group from 5-methyltetrahydrofolate to homocysteine resulting in methionine formation.
  Evidence for the pathway: by sequence model

Sub-pathway: O-succinyl-L-homoserine from L-homoserine
Step 1 of 1: Homoserine O-succinyltransferase, gene metXS (BAV3187), UniProt Q2KU63, EC 2.3.1.46
  L-homoserine + succinyl-CoA = O-succinyl-L-homoserine + CoA [RHEA:22008]
  Location: Cytoplasm
  Function: Transfers a succinyl group from succinyl-CoA to L-homoserine, forming succinyl-L-homoserine.
  Evidence for the pathway: by sequence model
